Type: complex
Organism: Homo sapiens

Curated causal relations that act on it:
MEF2D (Myocyte-specific enhancer factor 2D) is a component of [this complex].
  Evidence (PMID 17194702; Homo sapiens, skeletal muscle): Upon the expression of myogenin, myogenin, mef2d, and brg1 localize to the myogenin promoter to maintain myogenin expression./ Swi/snf chromatin-remodeling activity is required for myogenin expression in differentiated skeletal muscle

MYOG (Myogenin) is a component of [this complex].
  Evidence (PMID 17194702; Homo sapiens, skeletal muscle): Upon the expression of myogenin, myogenin, mef2d, and brg1 localize to the myogenin promoter to maintain myogenin expression./ Swi/snf chromatin-remodeling activity is required for myogenin expression in differentiated skeletal muscle

SWI/SNF complex (complex: ARID1A, ACTL6A, SMARCA4, SMARCB1, ARID2, ARID1B, SMARCC2, SMARCC1, SMARCE1, SMARCD1) is a component of [this complex].
  Evidence (PMID 17194702; Homo sapiens, skeletal muscle): Upon the expression of myogenin, myogenin, mef2d, and brg1 localize to the myogenin promoter to maintain myogenin expression./ Swi/snf chromatin-remodeling activity is required for myogenin expression in differentiated skeletal muscle

Regulated entity: Myog/SWI/SNF complex
Identifier: SIGNOR-C94
Members: MYOG, MEF2D, SWI/SNF complex